MetaCyc pathway class: Cholesterol Degradation

ModelSEED biochemistry holds 53 reactions in this class.

Broader classes: Steroid Degradation; Fatty Acid and Lipid Degradation; Degradation/Utilization/Assimilation

Pathways whose reactions all fall in this class (5):
- androstenedione degradation (27 reactions)
- cholesterol degradation to androstenedione I (cholesterol oxidase) (20 reactions)
- cholesterol degradation to androstenedione II (cholesterol dehydrogenase) (25 reactions)
- superpathway of cholesterol degradation I (cholesterol oxidase) (47 reactions)
- superpathway of cholesterol degradation II (cholesterol dehydrogenase) (52 reactions)